Caption: NAD+ is produced through three independent pathways: the de novo synthesis, Preiss-Handler, and salvage pathways. The QPRT and CD38 enzymes are responsible for the decline in NAD+ levels with age. The de novo synthesis pathway from diet-derived tryptophan occurs through the kynurenine pathway. The first step in this pathway is the conversion of tryptophan to N-formylkin. After two more reaction steps, N-formylkin is transformed into QA, which is then converted into NAMN by the rate-limiting enzyme, QPRT. NAMN is a shared metabolite with the Preiss-Handler pathway, which uses NA from a dietary source. NAMN is then transformed into NAAD. The final step of both the de novo and Preiss-Handler pathways requires glutamine as a gamma-amide nitrogen donor to transform NAAD into NAD+ with NADS. The NAD+ salvage pathway uses NAM, which is either generated as a by-product of the enzymatic activities of NAD+-consuming enzymes such as SIRTs and CD38, or derived from food. NAM is transformed into NMN to make NAD+. NR is also a precursor of NMN. NR and NMN are potent NAD+ boosters in vivo. N-formylkin N-formylkynurenine, QA quinolinic acid, QPRT Quinolinate phosphoribosyl transferase, NAMN nicotinic acid mononucleotide, NA nicotinic acid, NAAD nicotinic acid adenine dinucleotide, NAM nicotinamide, NR nicotinamide riboside, NMN nicotinamide mononucleotide.
Paper: Comorbidity-associated glutamine deficiency is a predisposition to severe COVID-19. Toshifumi Matsuyama, et al. Cell Death Differ. 2021 Dec;28(12):3199-3213. PMC8522258, F2
Pathway figure: NAD+ biosynthetic pathways
